OptFlux repository model iCce806: Exchange and demand reactions
Organism: an organism that the file does not name
52 reactions.

Boundary reactions, extracellular, both ways: N Acetyl D mannosamine; D Alanine; L Alanine; S Adenosyl L methionine; Arsenite; L Asparagine; L Aspartate; Calcium; CO2; Co2; Cu2; Ethanol; Fe2; Fe3; Formate; D Galactose; L Glutamine; D Glutamate; L Glutamate; Glycolate; Glycerol; Glycine; H2O; Hydrogen sulfide__HS; H2; Bicarbonate; H; L Isoleucine; K; D Lactate; L Lactate; L Leucine; D Methionine; L Methionine; Mg; Mn2; Molybdate; N2; Sodium; Ammonium; Ni2; Nitrite; Nitrate; O2; Photosystem II photon; Photosystem I photon; Phosphate; L Proline; Sulfate; L Valine; tungstate; Zinc.